Ortholog: Ras homolog gene family, member C
KEGG ortholog K07857
Symbol: RHOC

## Functional classification
  KEGG Orthology (KO) > Brite Hierarchies > Protein families: genetic information processing > Membrane trafficking
  KEGG Orthology (KO) > Brite Hierarchies > Protein families: signaling and cellular processes > Exosome
  KEGG Orthology (KO) > Brite Hierarchies > Protein families: signaling and cellular processes > GTP-binding proteins
  Membrane trafficking > Exocytosis > Small GTPases and associated proteins > Rho GTPases
  Exosome > Exosomal proteins > Exosomal proteins of colorectal cancer cells
  GTP-binding proteins > Small (monomeric) G-proteins > Rho Family > RhoA/B/C [OT]

## Genes in model organisms
  Homo sapiens (human): RHOC
  Mus musculus (house mouse): Rhoc
  Rattus norvegicus (rat): Rhoc

## References
  Chardin P et al. Coding sequence of human rho cDNAs clone 6 and clone 9. Nucleic Acids Res 16:2717 (1988) PMID:3283705
  Kamijo K et al. Dissecting the role of Rho-mediated signaling in contractile ring formation. Mol Biol Cell 17:43-55 (2006) doi:10.1091/mbc.E05-06-0569
